Organism: Homo sapiens
Source: CORUM
Purification: coimmunoprecipitation
Reference: PMID 12750158

Subunits (3):
- F11R (F11 receptor): Junctional adhesion molecule A
- ITGB3 (integrin subunit beta 3): Integrin beta-3
- ITGAV (integrin subunit alpha V): Integrin alpha-V

Complex: ITAGV-ITGB3-F11R complex
JAM-1/A and alpha(v)beta3 form a complex in the absence of bFGF.
Synonyms: integrin complex
Functions: blood vessel development; vasculature development
